cds2 (ZFIN:ZDB-GENE-030717-4)
GO-CAM causal activity model. Organism: Danio rerio.

Annotated activities:
- cds2 acts causally upstream of or within positive regulation of ERK1 and ERK2 cascade [mutant phenotype: PMID 22649102]
- cds2 acts causally upstream of or within angiogenesis [mutant phenotype: PMID 22649102]
- cds2 acts causally upstream of or within positive regulation of vascular endothelial growth factor signaling pathway [mutant phenotype: PMID 22649102]